Pathway figure: Proposed conceptual framework for the involvement of CXCR signaling in modulating Th1/Th17-driven pathologies
Paper: The Involvement of Cysteine-X-Cysteine Motif Chemokine Receptors in Skin Homeostasis and the Pathogenesis of Allergic Contact Dermatitis and Psoriasis. Wenjie Liu, et al. Int J Mol Sci. 2024 Jan;25(2). PMC10815665, F3
Automatic matches of the figure's words to Homo sapiens gene names (unchecked): CXCR4, CXCR2, CXCR1, IFNG, CXCR6

Caption: Proposed conceptual framework for the involvement of CXCR signaling in modulating Th1/Th17-driven pathologies. Initiation of Th1/Th17 T-cell development can be triggered by the activation of multiple CXCRs, including CXCR1 and CXCR2 in neutrophils (NEUs); CXCR3 in dendritic cells (DCs), natural killer cells (NKs), and T lymphocytes (T cells); CXCR4 in DCs, T cells, and macrophages (Mφ); and CXCR6 in DCs, T cells, Mφ, and NKs. Activation of these CXCR-mediated signaling cascades triggers upregulated secretion of proinflammatory cytokines, type II interferons (predominantly IFNγ produced by T cells), and chemokines, which eventually facilitate the acquisition of the Th1/Th17 phenotype by T cells, progressing from the Th0 stage. Activation of the Th1/Th17 phenotype supports the recruitment and activation of immune cells, enabling a robust immune response against both pathogens and environmental insults, but hyperstimulation of the Th1/Th17 pathway is associated with the pathogenic processes of multiple skin disorders, including allergic contact dermatitis, psoriasis, and cancers
